GAMT (Homo sapiens): relations recorded in KEGG
The pairs below are inferred automatically from reactions and complexes. Any citations are for those, not for the pair itself.

GAMT catalyses a step that follows the step catalysed by HNMT [PMID 2001229, 7943261]; INMT [PMID 2001229]; KMT5B; METTL6; TPMT.
GAMT catalyses a step that precedes the step catalysed by HNMT [PMID 2001229, 7943261]; INMT [PMID 2001229]; KMT5B; METTL6; TPMT.